# Biphenyl-2,3-diol
KEGG compound C02526
Also called: 2,3-Dihydroxybiphenyl; 3-Phenylcatechol

[Properties]
- Formula: C12H10O2
- Exact mass: 186.0681
- Mol weight: 186.21

[Reactions]
- Biphenyl-2,3-diol + Oxygen <=> 2-Hydroxy-6-oxo-6-phenylhexa-2,4-dienoate (R03462, EC 1.13.11.39)
- 2-Hydroxybiphenyl + Oxygen + NADH + H+ <=> Biphenyl-2,3-diol + NAD+ + H2O (R03964, EC 1.14.13.44)
- cis-2,3-Dihydro-2,3-dihydroxybiphenyl + NAD+ <=> Biphenyl-2,3-diol + NADH + H+ (R05239, EC 1.3.1.56)

[Pathways]
- Dioxin degradation (map00621)
- Metabolic pathways (map01100)
- Microbial metabolism in diverse environments (map01120)
- Degradation of aromatic compounds (map01220)

[Modules]
- Biphenyl degradation, biphenyl => 2-oxopent-4-enoate + benzoate (M00543)

[Cross-references]
- CAS: 1133-63-7
- PubChem: 5534
- ChEBI: 16205
- PDB-CCD: BPY[PDBj]
- NIKKAJI: J631.139C
